Organism: Lysinibacillus sphaericus (Bacillus sphaericus)

Sub-pathway: NH(3) and pyruvate from L-alanine
Step 1 of 1: Alanine dehydrogenase, gene ald, UniProt P17556, EC 1.4.1.1
  L-alanine + NAD(+) + H2O <=> pyruvate + NH4(+) + NADH + H(+) [RHEA:18405] PMID:488097
  Regulation: Inhibited by p-chloromercuribenzoate and HgCl(2) and by Cu(2+) and Pb(2+) salts, unaffected by amino acids such as D-alanine and beta-alanine or by nucleotides or nucleosides.
  Location: Cytoplasm
  Function: Catalyzes the reversible reductive amination of pyruvate to L-alanine. Prefers L-alanine for oxidative deamination, other substrates are poorly reactive. In the other direction 2-oxobutyrate is almost as reactive as pyruvate. Ammonia is the sole amino donor for the reductive amination of pyruvate, NADPH is inert. Reductive amination proceeds through a sequential, ordered ternary-binary mechanism, where NADH binds first followed by ammonia and pyruvate; the products are released in the order L-alanine and NAD(+) (PubMed:2340274, PubMed:488097). A key factor in the assimilation of L-alanine as an energy source via the tricarboxylic acid cycle during sporulation (By similarity).

Pathway: L-alanine degradation via dehydrogenase pathway (amino-acid degradation) in Lysinibacillus sphaericus (Bacillus sphaericus).
